Pathway figure: Two mechanisms for growth-factor-mediated regulation of the Hippo pathway: activation of Ras-MAPK signaling and activation of PI3K-PDK1 signaling
Paper: The Hippo-YAP signaling pathway and contact inhibition of growth. Barry M. Gumbiner, et al. J Cell Sci. 2014 Feb 15;127(4):709-717. PMC3924201, Fig. 4
Candidate Homo sapiens genes, from OCR of the figure and alias matching: LPA, EGF, PDK1, MST1, SAV1, AJUBA

Caption: Two mechanisms for growth-factor-mediated regulation of the Hippo pathway: activation of Ras-MAPK signaling and activation of PI3K-PDK1 signaling. (Left panel, Hippo pathway on) In confluent cells in the absence of growth factors, PDK1 forms a complex with Hippo pathway components (Lats, Mst and Sav1) and the Hippo pathway is active. Mst phosphorylates Mob and Lats, which then phosphorylate YAP. YAP is then excluded from the nucleus and cell growth is arrested. (Right panel, Hippo pathway off) Activation of the Ras-MAPK pathway by EGF signaling phosphorylates Ajuba, which binds to and inhibits the activity of the Sav–Wts complex, leading to dephosphorylation of Yorkie, its accumulation in the nucleus and increased cell proliferation. Growth factors (EGF, LPA or serum) can also activate PI3K and recruit PDK1 to the membrane, resulting in the dissociation of the PDK1–Hippo complex. As a result, the regulation of Lats by Mst is prevented, which eventually leads to nuclear accumulation of YAP and cell proliferation. Figure was modified with permission (). PIP2, PtdIns(4,5)P2; PIP3, PtdIns(3,4,5)P3.
